Fibrotic–inflammatory remodelling in heart failure with preserved ejection fraction
Cellular and molecular pathobiology of heart failure with preserved ejection fraction. Sumita Mishra, et al. Nat Rev Cardiol. ;18(6):400-423. PMC8574228, F2

In patients with heart failure with preserved ejection fraction, endothelial cells produce factors that induce inflammation and recruit monocytes for transendothelial migration. These factors include interleukins (IL-1, IL-6 and IL-8), colony-stimulating factors (granulocyte-colony stimulating factor (G-CSF), macrophage colony-stimulating factor (M-CSF) and granulocyte-macrophage colony-stimulating factor (GM-CSF) and chemotactic factors (C-C motif chemokine 2 (CCL2)). Pro-inflammatory cytokines such as tumour necrosis factor (TNF), IL-1 and IL-6 are involved in the initiation and propagation of inflammatory signals. This inflammatory signalling stimulates monocytes and endothelial cells to initiate weak interactions and the subsequent rolling of the monocytes over the endothelial cells, mediated by adhesion molecules (such as vascular cell adhesion protein 1 (VCAM1) and E-selectin). Finally, monocytes migrate through the intercellular clefts between the endothelial cells to the underlying tissue. Macrophage-derived mediators and pro-inflammatory cytokines drive the transformation of quiescent fibroblasts into proliferative and matrix-synthesizing active myofibroblasts. The communication between inflammatory cells and resident fibroblasts occurs through direct cell–cell interactions and through paracrine signalling. Sustained activation of myofibroblasts produces structural extracellular matrix (ECM) proteins and matricellular proteins. Crosslinking of collagen molecules by matrix-crosslinking enzymes, such as lysyl oxidase (LOX), prevents the enzymatic degradation of collagen, leading to an increase in collagen content and stiffness. The dynamic alterations in the composition of the ECM and the prolonged deposition of ECM modulates cardiac function. Both canonical transforming growth factor-β (TGFβ)– mothers against decapentaplegic homologue 2 (SMAD2)–SMAD3 signalling and non-canonical TGFβ signalling through Rho-associated protein kinase (ROCK), extracellular-signal-regulated kinase (ERK) and p38 contribute to the development of pathological hypertrophy and fibrosis. Phosphorylation and activation of ERK, p38, Janus kinase (JAK) and signal transducer and activator of transcription (STAT) by activation of G-protein-coupled receptors also leads to the development of fibrosis. Activation of the calcineurin–nuclear factor of activated T cells (NFAT) pathway by cardiac transient receptor potential channels (TRPCs) also has a major role in fibrotic remodelling. Mineralocorticoid receptors (MRs) are ligand-activated transcription factors that induce transcription of profibrotic genes upon aldosterone binding. AngII, angiotensin II; AT1R, angiotensin II receptor type 1; CITP, carboxy-terminal propeptide of procollagen type I; COL, collagen; CTGF, connective tissue growth factor; JNK, JUN N-terminal kinase; MAPK, mitogen-activated protein kinase; MMP, matrix metalloproteinase; MEK, MAPK/ERK kinase; NF-κB, nuclear factor-κB; P, phosphate; PIIINP, amino-terminal propeptide of procollagen type III; sST2, soluble protein ST2; TGFBR1, transforming growth factor-β receptor type 1; TIMP, metalloproteinase inhibitor; YKL40, chitinase-3-like protein 1.

Possible Homo sapiens genes, matched automatically to the figure's text: VCAM1, STAT3, SMAD2, SMAD3, SMAD4, TRPC1, TRPC6, TRPC3, COL3A1, COL1A1, MMP13, MMP1, MMP8, MMP9, MMP2, MMP3, LOX, ST2, SPARC
